Reaction: 1-monoacylglycerol (18:1(11Z)) + H2O = octadecenoate + glycerol
Not balanced or not checked.
Compounds:
- 1-monoacylglycerol (18:1(11Z)) (MNXM147359; biggM:mag18111Z)
- H2O (WATER; mnx:WATER), H2O, charge 0, SMILES [H]O[H]
- octadecenoate (MNXM65309; chebi:78049), CO2*, charge -1, SMILES [*]C(=O)[O-]
- glycerol (MNXM89612; chebi:17754), C3H8O3, charge 0, SMILES OCC(O)CO

The same reaction in each source database:
- ModelSEED: H2O + 1-monoacylglycerol (18:1(11Z)) = H+ + Glycerol + octadecenoate

Names: 1-acylglycerol acylhydrolase (18:1(11Z)); R_MAGAH18111Z

Source identifiers: ModelSEED rxn34966
MetaNetX MNXR180777
